Relations of Homo sapiens MIR7845 in Comparative Toxicogenomics Database, through Pathway Commons

MIR7845 is affected by sodium arsenite [PMID 34032870].